# Blood group B type 4
KEGG glycan G13343
Also called: (Gal)4 (GalNAc)1 (Glc)1 (LFuc)1

Properties
- Mass: 1178.1
- Composition: (Gal)4 (GalNAc)1 (Glc)1 (LFuc)1

Classification
- Blood groups and carbohydrate antigens [br08110.html] > ABO blood group
- Glycan epitopes [br08111.html]

References
- Varki A et al. Essentials of Glycobiology Cold Spring Harbor Laboratory Press (2022) PMID:35536922
